Possible Homo sapiens genes, matched automatically to the figure's text: TNF, FCN2, GCHFR, IL12A, CDK5R1, UPK3B, IL9, RPSA, MAPK1, PSMD7, TP63, ARHGEF2, RABEPK, LANCL1, EBNA1BP2, BRMS1L, ARMH1, H3P28, CDKN2A, CDKN2D, F9, REG1A, IL23A, H3P13, IL12B, IL37, JAK1, JAK2, JAK3, TYK2, SOAT1, STAT1, STAT2, STAT3, STAT4, STAT6, STAT5A, STAT5B, IKBKB, NFKB1, MAFD2, MADCAM1, S1PR1, S1PR2, S1PR3, S1PR4, S1PR5, MBTPS1

Caption: Therapeutic targets of biologics and small molecules indicated for IBD management. Biologics and small molecules help in managing IBD by interfering with inflammatory cascades by: inhibiting lymphocyte trafficking and reducing inflammation by modulating Sphingosine-1-phosphate receptor (S1PR), Inhibiting inflammatory cell recruitment by blocking α4β7 integrin or MAdCAM receptor, blocking several pro-inflammatory cytokines such as TNF-α, IL-12 or/and IL-23, or inhibiting many cytokine pathways through blocking Janus kinase (JAK) signaling pathway. Created with BioRender
Paper: Biosimilars versus biological therapy in inflammatory bowel disease: challenges and targeting strategies using drug delivery systems. Ahmed Aljabri, et al. Clin Exp Med. 2025 Apr 5;25(1). PMC11972199, F2
Pathway figure: Therapeutic targets of biologics and small molecules indicated for IBD management
